Organism: Bacillus subtilis 168
Source: SubtiWiki functional category

Genes and their functions:
- divIVA (BSU_15420): division site selection, chromosome segregation and control of peptidoglycan homeostasis
   product: cell division initiation protein, member of the divisome
   reaction: curvature sensitive membrane binding protein that recruits other proteins to the poles and the division septum; DivIVA is required for polar localisation of minC-minD via minJ. [PMID 19019154]; It also recruits racA to the distal pole of the prespore [PMID 12493822].; DivIVA may anchor spoIIE briefly to the assembling polar septum before spoIIE is subsequently released into the forespore membrane and recaptured at the polar septum [PMID 25101664]; required for the compartment-specific activation of sigF [PMID 25101664]; activates prkC [PMID 25845974]; required for oriC placement during spore development [PMID 27059541]
   cofactors: not known
   effectors: not known
   modification: phosphorylated on Arg-102 [PMID 22517742]; The Mycobacterium DivIVA homologue Wag31 is phosphorylated at T73 [PMID 15985609]; DivIVA from Streptococcus pneumoniae is phosphorylated at Threonine 201 by the Ser/Thr protein kinase Sktp1. [PMID 20453092][PMID 22211696]
   localization: DivIVA forms a ring underneath the invaginating membrane at the site of cell division and is enriched at both cell poles [PMID 9219999]; forms rings at the division septum and patches at the cell poles [PMID 22108385]; membrane targeting requires secA [PMID 24592260]; assembles into a ring-like structure at the foreshore face of the polar septum during sporulation [PMID 25101664]; mobility of divIVA is reduced by its interaction with minJ [PMID 35205323]
- minC (BSU_28000): septum placement
   product: cell-division inhibitor
   reaction: The Min system prevents minicell formation adjacent to recently completed division sites by promoting the disassembly of the cytokinetic ring, thereby ensuring that cell division occurs only once per cell cycle  [PMID 20352045]; binds the C-terminal domain of ftsZ to inhibit its polymerization [PMID 23577149]
   localization: polar/septal at the cell membrane [PMID 20566861]; membrane binding/polar localization depends on the proton motive force [PMID 20566861]
- minD (BSU_27990): septum placement
   product: cell division inhibitor
   reaction: The Min system prevents minicell formation adjacent to recently completed division sites by promoting the disassembly of the cytokinetic ring, thereby ensuring that cell division occurs only once per cell cycle [PMID 20352045]; required for oriC placement during spore development [PMID 27059541]
   localization: polar/septal at the cell membrane [PMID 20566861]; membrane binding/polar localization depends on the proton motive force [PMID 20566861]
- minJ (BSU_35220): cell division site selection
   product: topological determinant of cell division
   reaction: The Min system prevents minicell formation adjacent to recently completed division sites by promoting the disassembly of the cytokinetic ring, thereby ensuring that cell division occurs only once per cell cycle  [PMID 20352045]; required for oriC placement during spore development [PMID 27059541]
   localization: forms rings at the division septum [PMID 22108385]; cell membrane [PMID 23264578]

Category: The Min system

Parent categories: Cellular processes > Cell envelope and cell division > Cell division
